# cypridina-luciferin 2-monooxygenase
KEGG ortholog K28787
EC: 1.13.12.6
